ASCC3
Organism: Homo sapiens

Complexes listed under this subunit:
- ASCC3, ASCC2 [PDB; PDB:6yxq]
- TRIP4, ASCC3 [PDB; PDB:8alz]
- hASC-1 complex: TRIP4, ASCC3, ASCC1, ASCC2 [CORUM, Compleat, hu.MAP, hu.MAP2; PMID 12077347]
- ASCC DNA alkylation repair complex: ASCC3, ASCC1, ASCC2 [ComplexPortal; PMID 14755292, 29997253; PDB:6yxq]
- RQT ribosome-associated quality control trigger complex: TRIP4, ASCC3, ASCC2 [ComplexPortal; PMID 14755292, 32099016, 28757607, 32579943; PDB:6yxq]